A compound

## Properties
  Formula: NH2R

## Reactions
  [this compound]-N6-octanoyl-L-lysine + Lipoyl-carrier protein E2 <=> this compound + [Lipoyl-carrier protein E2]-N6-octanoyl-L-lysine (R12425)
  Lipoylprotein + Lipoyl-carrier protein E2 <=> this compound + Enzyme N6-(lipoyl)lysine (R12426, EC 2.3.1.200)
  Octanoyl-[acp] + this compound <=> [this compound]-N6-octanoyl-L-lysine + Acyl-carrier protein (R12428, EC 2.3.1.181)
  Dihydrolipoylprotein + Lipoyl-carrier protein E2 <=> this compound + Enzyme N6-(dihydrolipoyl)lysine (R12432, EC 2.3.1.204)
  ATP + (R)-Lipoate + this compound <=> Lipoylprotein + AMP + Diphosphate (R12433, EC 6.3.1.20)

The compound described above: Glycine cleavage system H
KEGG compound C22157
Also called: [Glycine cleavage system H]-L-lysine; [GcvH]-L-lysine; [GCSH]-L-lysine

## Comment
  Generic compound in reaction hierarchy

## Cross-references
  PubChem: 405226348
